MNXR199597: reaction in the MetaNetX namespace

Reaction: 3-dehydro-6-deoxo-28-norteasterone + a reduced two electron carrier = 6-deoxo-28-nortyphasterol + Acceptor
Not balanced or not checked.
Compounds:
- 3-dehydro-6-deoxo-28-norteasterone (MNXM1376323; chebi:188989), C27H46O3, charge 0, SMILES CC(C)C[C@@H](O)[C@H](O)[C@@H](C)[C@H]1CC[C@H]2[C@@H]3CC[C@H]4CC(=O)CC[C@]4(C)[C@H]3CC[C@]12C
- a reduced two electron carrier (MNXM36; metacycM:Donor-H2), H4*, charge 0, SMILES [H][*]([H])([H])[H]
- 6-deoxo-28-nortyphasterol (MNXM1376326; chebi:188992), C27H48O3, charge 0, SMILES CC(C)C[C@@H](O)[C@H](O)[C@@H](C)[C@H]1CC[C@H]2[C@@H]3CC[C@H]4C[C@H](O)CC[C@]4(C)[C@H]3CC[C@]12C
- Acceptor (MNXM8975; keggC:C00028)
EC numbers: 1.1.99.M2

The same reaction in each source database:
- MetaCyc RXN-22862: 6-deoxo-28-nortyphasterol + an oxidized electron carrier <= 3-dehydro-6-deoxo-28-norteasterone + a reduced two electron carrier
